jasmonic acid biosynthesis

Source: MetaCyc pathway diagram

Processes:
1. O2 + α-linolenate => 13(S)-HPOTE
   catalysed by: LOX2 [chloroplast]; lipoxygenase
2. 13(S)-HPOTE => H2O + (9Z,13S,15Z)-12,13-epoxyoctadeca-9,11,15-trienoate
   catalysed by: AOS
3. (9Z,13S,15Z)-12,13-epoxyoctadeca-9,11,15-trienoate => 12-oxo-cis-10,15-phytodienoate
   catalysed by: allene oxide cyclase (inhibited by vernolate [chloroplast])
4. H+ + 12-oxo-cis-10,15-phytodienoate + NADPH => 3-oxo-2-(cis-2'-pentenyl)-cyclopentane-1-octanoate + NADP+
   catalysed by: 12-oxophytodienoate reductase
5. ATP + 3-oxo-2-(cis-2'-pentenyl)-cyclopentane-1-octanoate + coenzyme A => 3-oxo-2-(cis-2'-pentenyl)-cyclopentane-1-octanoyl-CoA + AMP + diphosphate
   catalysed by: At1g20510 [peroxisome]
6. O2 + 3-oxo-2-(cis-2'-pentenyl)-cyclopentane-1-octanoyl-CoA => 3-oxo-2-(cis-2'-pentenyl)-cyclopentane-1-(E-octa-2-enoyl)-CoA + hydrogen peroxide
   catalysed by: ACX1; fatty-acyl coenzyme A oxidase [peroxisome]; OPC4 acyl-CoA oxidase / OPC6 acyl-CoA oxidase / OPC8 acyl-CoA oxidase [peroxisome]
7. H2O + 3-oxo-2-(cis-2'-pentenyl)-cyclopentane-1-(E-octa-2-enoyl)-CoA => 3-oxo-2-(cis-2'-pentenyl)-cyclopentane-1-(3R-hydroxyoctanoyl)-CoA
   catalysed by: peroxisomal fatty acid β-oxidation multifunctional protein AIM1
8. NAD+ + 3-oxo-2-(cis-2'-pentenyl)-cyclopentane-1-(3R-hydroxyoctanoyl)-CoA => 3-oxo-2-(cis-2'-pentenyl)-cyclopentane-1-(3-oxooctanoyl)-CoA + NADH + H+
   catalysed by: peroxisomal fatty acid β-oxidation multifunctional protein AIM1
9. 3-oxo-2-(cis-2'-pentenyl)-cyclopentane-1-(3-oxooctanoyl)-CoA + coenzyme A => 3-oxo-2-(cis-2'-pentenyl)-cyclopentane-1-hexanoyl-CoA + acetyl-CoA
   catalysed by: 3-ketoacyl-CoA thiolase 2, peroxisomal; 3-ketoacyl-CoA thiolase / 3-oxoacyl CoA thiolase; 3-ketoacyl-CoA thiolase, peroxisomal [peroxisome]
10. O2 + 3-oxo-2-(cis-2'-pentenyl)-cyclopentane-1-hexanoyl-CoA => 3-oxo-2-(cis-2'-pentenyl)-cyclopentane-1-(E-hexa-2-enoyl)-CoA + hydrogen peroxide
   catalysed by: fatty-acyl coenzyme A oxidase [peroxisome]; ACX1; OPC4 acyl-CoA oxidase / OPC6 acyl-CoA oxidase / OPC8 acyl-CoA oxidase [peroxisome]
11. 3-oxo-2-(cis-2'-pentenyl)-cyclopentane-1-(E-hexa-2-enoyl)-CoA + H2O => 3-oxo-2-(cis-2'-pentenyl)-cyclopentane-1-(3R-hydroxyhexanoyl)-CoA
   catalysed by: peroxisomal fatty acid β-oxidation multifunctional protein AIM1
12. NAD+ + 3-oxo-2-(cis-2'-pentenyl)-cyclopentane-1-(3R-hydroxyhexanoyl)-CoA => NADH + H+ + 3-oxo-2-(cis-2'-pentenyl)-cyclopentane-1-(3-oxohexanoyl)-CoA
   catalysed by: peroxisomal fatty acid β-oxidation multifunctional protein AIM1
13. 3-oxo-2-(cis-2'-pentenyl)-cyclopentane-1-(3-oxohexanoyl)-CoA + coenzyme A => 3-oxo-2-(cis-2'-pentenyl)-cyclopentane-1-butanoyl-CoA + acetyl-CoA
   catalysed by: 3-ketoacyl-CoA thiolase / 3-oxoacyl CoA thiolase; 3-ketoacyl-CoA thiolase, peroxisomal [peroxisome]; 3-ketoacyl-CoA thiolase 2, peroxisomal
14. O2 + 3-oxo-2-(cis-2'-pentenyl)-cyclopentane-1-butanoyl-CoA => hydrogen peroxide + 3-oxo-2-(cis-2'-pentenyl)-cyclopentane-1-(E-buta-2-enoyl)-CoA
   catalysed by: fatty-acyl coenzyme A oxidase [peroxisome]; OPC4 acyl-CoA oxidase / OPC6 acyl-CoA oxidase / OPC8 acyl-CoA oxidase [peroxisome]
15. 3-oxo-2-(cis-2'-pentenyl)-cyclopentane-1-(E-buta-2-enoyl)-CoA + H2O => 3-oxo-2-(cis-2'-pentenyl)-cyclopentane-1-(3R-hydroxybutanoyl)-CoA
   catalysed by: peroxisomal fatty acid β-oxidation multifunctional protein AIM1
16. NAD+ + 3-oxo-2-(cis-2'-pentenyl)-cyclopentane-1-(3R-hydroxybutanoyl)-CoA => 3-oxo-2-(cis-2'-pentenyl)-cyclopentane-1-(3-oxobutanoyl)-CoA + NADH + H+
   catalysed by: peroxisomal fatty acid β-oxidation multifunctional protein AIM1
17. coenzyme A + 3-oxo-2-(cis-2'-pentenyl)-cyclopentane-1-(3-oxobutanoyl)-CoA => acetyl-CoA + (+)-7-epi-jasmonoyl-CoA
   catalysed by: 3-ketoacyl-CoA thiolase 2, peroxisomal; 3-ketoacyl-CoA thiolase, peroxisomal [peroxisome]; 3-ketoacyl-CoA thiolase / 3-oxoacyl CoA thiolase
18. H2O + (+)-7-epi-jasmonoyl-CoA => coenzyme A + (+)-7-epi-jasmonate + H+
19. (+)-7-epi-jasmonate => (-)-jasmonate

Identifier: PWY-735
